MNXR134189: reaction in the MetaNetX namespace

Reaction: 2 3-(4-oxo-4,5-dihydro-1H-imidazol-5-yl)propanoic acid (MNXM1372141) + O2 (MNXM735438) = 2 H(+) (MNXM1) + 2 hydantoin-5-propanoate (MNXM4617)
Mass and charge balanced.
EC numbers: 1.14.13.-

The same reaction in each source database:
- ModelSEED rxn00050: 2 Hydantoin-propionate = O2 + 2 4-Imidazolone-5-propanoate
